Regulator: TRAPPC12
Type: protein
Organism: Homo sapiens
Identifier: Q8WVT3
Protein name: Trafficking protein particle complex subunit 12

Targets:
- TRAPPC12 is a component of TRAPP III complex, TRAPPC2 variant (complex). PMID 27066478
- TRAPPC12 is a component of TRAPP III complex, TRAPPC2B variant (complex). PMID 27066478